KPNB1: innate immunity interactions
Curated in InnateDB. Organism: Homo sapiens.

ADRB2 interacts with KPNB1 (physical association). coimmunoprecipitation, epithelial cell, embryonic kidney cell line, PMID 23798571; affinity chromatography technology, PMID 23798571
EED interacts with KPNB1 (physical association). anti bait coimmunoprecipitation, epithelial cell, prostate gland, PMID 24457600; affinity chromatography technology, PMID 24457600
KPNB1 interacts with CD40 (physical association). coimmunoprecipitation, B cell, diffuse large B-cell lymphoma cell, PMID 16644731
KPNB1 interacts with Stat3 (physical association). pull down, epithelial cell, embryonic kidney cell line, PMID 24013128
PTPN2 physically interacts with KPNB1 (physical interaction). gst pull down, epithelial cell, cervical cancer cell line, PMID 9261175; coimmunoprecipitation, epithelial cell, cervical cancer cell line, PMID 9261175
WAS interacts with KPNB1 (physical association). coimmunoprecipitation, epithelial cell, cervical carcinoma cell, PMID 24872192
YWHAE interacts with KPNB1 (physical association). anti tag coimmunoprecipitation, epithelial cell, embryonic kidney cell line, PMID 20462248; affinity chromatography technology, PMID 20462248